One subsystem of iEC1344_C, a genome-scale metabolic model of Escherichia coli C: 318 reactions and 239 genes (part 2 of 2).
The model file names no subsystems; reactions are grouped by the subsystem or pathway that their identifiers have in BiGG, VMH, KEGG or MetaCyc, so a group may be only a fragment of its pathway.

- H+ [periplasm] + L-Homoserine [cytosol] => H+ [cytosol] + L-Homoserine [periplasm]. L-homoserineserine efflux via proton symport, encoded by RhtA or RhtB. Rhea 29004, 29003; MetaNetX MNXR100676.
- 3-(3-hydroxy-phenyl)propionate [periplasm] + H+ [periplasm] <=> 3-(3-hydroxy-phenyl)propionate [cytosol] + H+ [cytosol]. 3-(3-hydroxyphenyl)propionate transport via proton symport, reversible (periplasm), encoded by MhpT. Rhea 28910, 28907; MetaNetX MNXR100696.
- ATP [cytosol] + H2O [cytosol] + Isethionic acid [periplasm] => ADP [cytosol] + H+ [cytosol] + Isethionic acid [cytosol] + Phosphate [cytosol]. Isethionate transport via ABC system (periplasm), encoded by (TauA and TauB and TauC) or (SsuA and SsuB and SsuC). MetaNetX MNXR100880.
- ATP [cytosol] + H2O [cytosol] + KDO(2)-lipid IV(A) [cytosol] => ADP [cytosol] + H+ [cytosol] + KDO(2)-lipid IV(A) [periplasm] + Phosphate [cytosol]. KDO(2)-lipid IV A transport via ABC system (periplasm), encoded by MsbA. Rhea 35248, 35249; MetaNetX MNXR100899.
- Glycine [periplasm] + H+ [periplasm] => Glycine [cytosol] + H+ [cytosol]. Glycine transport in via proton symport (periplasm), encoded by CycA or YeaV. Rhea 28901, 28902; MetaNetX MNXR100368.
- Glycine [periplasm] + H+ [periplasm] <=> Glycine [cytosol] + H+ [cytosol]. Glycine transport in via proton symport (periplasm), no gene assigned. Rhea 28901, 28902; MetaNetX MNXR100368.
- Glycine [periplasm] + Sodium [periplasm] => Glycine [cytosol] + Sodium [cytosol]. Glycine transport in via sodium symport (periplasm), encoded by YaaJ. MetaNetX MNXR100351.
- H+ [periplasm] + L-Lactate [periplasm] <=> H+ [cytosol] + L-Lactate [cytosol]. L-lactate reversible transport via proton symport (periplasm), encoded by LldP or GlcA. Rhea 29418, 29415; MetaNetX MNXR101277.
- L-alanine-D-glutamate [periplasm] + H+ [periplasm] => L-alanine-D-glutamate [cytosol] + H+ [cytosol]. L-alanyl-D-glutamate transport in via proton symport (periplasm), encoded by DtpA or DtpB or YjdL or DtpD. Rhea 35123, 35126; MetaNetX MNXR101004.
- L-alanine-L-glutamate [periplasm] + H+ [periplasm] => L-alanine-L-glutamate [cytosol] + H+ [cytosol]. L-alanyl-L-glutamate transport in via proton symport (periplasm), encoded by DtpA or DtpB or YjdL or DtpD. Rhea 35131, 35132; MetaNetX MNXR101006.
- ATP [cytosol] + H2O [cytosol] + L-Leucine [periplasm] => ADP [cytosol] + H+ [cytosol] + L-Leucine [cytosol] + Phosphate [cytosol]. L-leucine transport via ABC system (periplasm), encoded by (LivF and LivG and LivH and LivJ and LivM) or (LivF and LivG and LivH and LivK and LivM). Rhea 29810, 29808; MetaNetX MNXR101054.
- H+ [periplasm] + L-Leucine [periplasm] <=> H+ [cytosol] + L-Leucine [cytosol]. L-leucine reversible transport via proton symport (periplasm), encoded by BrnQ. MetaNetX MNXR101055.
- H+ [periplasm] + Lipoate [periplasm] => H+ [cytosol] + Lipoate [cytosol]. Lipoate transport via proton symport (periplasm), no gene assigned. MetaNetX MNXR101091.
- H+ [periplasm] + L-Lyxose [periplasm] => H+ [cytosol] + L-Lyxose [cytosol]. L-Lyxose transport via proton symport (periplasm), encoded by RhaT. MetaNetX MNXR101271.
- 2 H+ [periplasm] + D-Malate [periplasm] => 2 H+ [cytosol] + D-Malate [cytosol]. D-Malate transport via proton symport (2 H) (periplasm), encoded by DctA. Rhea 28715, 28716; MetaNetX MNXR101340.
- 2(alpha-D-Mannosyl)-D-glycerate [periplasm] + Phosphoenolpyruvate [cytosol] => 2(alpha-D-Mannosyl-6-phosphate)-D-glycerate [cytosol] + Pyruvate [cytosol]. 2-O-alpha-mannosyl-D-glycerate transport via PEP:Pyr PTS (periplasm), encoded by MngA and PtsH and PtsI. MetaNetX MNXR101394.
- D-Mannose [periplasm] + Phosphoenolpyruvate [cytosol] => D-Mannose 6-phosphate [cytosol] + Pyruvate [cytosol]. D-mannose transport via PEP:Pyr PTS (periplasm), encoded by ManX and ManY and ManZ and PtsH and PtsI. MetaNetX MNXR101401.
- Maltose [periplasm] + Phosphoenolpyruvate [cytosol] => Maltose 6'-phosphate [cytosol] + Pyruvate [cytosol]. Maltose transport via PEP:Pyr PTS (periplasm), encoded by Crr and MalX and PtsH and PtsI. MetaNetX MNXR101363.
- D-Mannose 6-phosphate [periplasm] + 2 Phosphate [cytosol] => D-Mannose 6-phosphate [cytosol] + 2 Phosphate [periplasm]. Mannose-6-phosphate transport via phosphate antiport (periplasm), encoded by UhpT. MetaNetX MNXR101384.
- Methanol [periplasm] <=> Methanol [cytosol]. Methanol reversible transport via diffusion (periplasm), spontaneous (no gene). Rhea 34873, 34872; MetaNetX MNXR101464.
- ATP [cytosol] + H2O [cytosol] + D-Methionine [periplasm] => ADP [cytosol] + H+ [cytosol] + D-Methionine [cytosol] + Phosphate [cytosol]. D-methionine transport via ABC system (periplasm), encoded by MetI and MetN and MetQ. Rhea 29770, 29767; MetaNetX MNXR101472.
- ATP [cytosol] + H2O [cytosol] + L-Methionine Sulfoxide [periplasm] => ADP [cytosol] + H+ [cytosol] + L-Methionine Sulfoxide [cytosol] + Phosphate [cytosol]. L-methionine S-oxide transport via ABC system (periplasm), no gene assigned. MetaNetX MNXR101482.
- ATP [cytosol] + H2O [cytosol] + L-methionine-R-sulfoxide [periplasm] => ADP [cytosol] + H+ [cytosol] + L-methionine-R-sulfoxide [cytosol] + Phosphate [cytosol]. L-methionine R-oxide transport via ABC system (periplasm), no gene assigned. MetaNetX MNXR138592.
- ATP [cytosol] + H2O [cytosol] + L-Methionine [periplasm] => ADP [cytosol] + H+ [cytosol] + L-Methionine [cytosol] + Phosphate [cytosol]. L-methionine transport via ABC system (periplasm), encoded by MetI and MetN and MetQ. Rhea 29780, 29779; MetaNetX MNXR101489.
- D-Mannitol [periplasm] + Phosphoenolpyruvate [cytosol] => D-Mannitol 1-phosphate [cytosol] + Pyruvate [cytosol]. Mannitol transport via PEP:Pyr PTS (periplasm), encoded by MtlA and PtsH and PtsI. MetaNetX MNXR101677.
- H+ [periplasm] + Manganese [periplasm] => H+ [cytosol] + Manganese [cytosol]. Manganese (Mn+2) transport in via proton symport (periplasm), encoded by MntH. Rhea 29007, 29010; MetaNetX MNXR101681.
- Nicotinate [periplasm] => Nicotinate [cytosol]. Nicotinic acid uptake (periplasm), no gene assigned. MetaNetX MNXR101808.
- ATP [cytosol] + H2O [cytosol] + Methanesulfonate [periplasm] => ADP [cytosol] + H+ [cytosol] + Methanesulfonate [cytosol] + Phosphate [cytosol]. Methanesulfonate transport via ABC system (periplasm), encoded by SsuA and SsuB and SsuC. MetaNetX MNXR101741.
- Guanosine [periplasm] + H+ [periplasm] => Guanosine [cytosol] + H+ [cytosol]. Guanosine transport in via proton symport (periplasm), encoded by NupG. MetaNetX MNXR100434.
- NMN [periplasm] => NMN [cytosol]. NMN permease (periplasm), encoded by PnuC. Rhea 28485, 28483; MetaNetX MNXR101972.
- H2O [cytosol] + NMN [periplasm] => H+ [cytosol] + Nicotinamide [cytosol] + Alpha-D-Ribose 5-phosphate [cytosol]. NMN transport via NMN glycohydrolase (periplasm) (EC 3.2.2.14), no gene assigned. MetaNetX MNXR101974.
- 2 H+ [periplasm] + Orotate [periplasm] => 2 H+ [cytosol] + Orotate [cytosol]. Orotate transport via proton symport (2 H) (periplasm), encoded by DctA. Rhea 29349, 29348; MetaNetX MNXR102229.
- ATP [cytosol] + H2O [cytosol] + 1,2-didodecanoyl-sn-glycerol 3-phosphate [cytosol] => ADP [cytosol] + H+ [cytosol] + 1,2-didodecanoyl-sn-glycerol 3-phosphate [periplasm] + Phosphate [cytosol]. Phosphatidate transport via ABC system (n-C12:0, periplasm), encoded by MsbA. MetaNetX MNXR102304.
- ATP [cytosol] + H2O [cytosol] + 1,2-ditetradecanoyl-sn-glycerol 3-phosphate [cytosol] => ADP [cytosol] + H+ [cytosol] + 1,2-ditetradecanoyl-sn-glycerol 3-phosphate [periplasm] + Phosphate [cytosol]. Phosphatidate transport via ABC system (n-C14:0, periplasm), encoded by MsbA. MetaNetX MNXR102305.
- ATP [cytosol] + H2O [cytosol] + 1,2-ditetradec-7-enoyl-sn-glycerol 3-phosphate [cytosol] => ADP [cytosol] + H+ [cytosol] + 1,2-ditetradec-7-enoyl-sn-glycerol 3-phosphate [periplasm] + Phosphate [cytosol]. Phosphatidate transport via ABC system (n-C14:1, periplasm), encoded by MsbA. MetaNetX MNXR102306.
- ATP [cytosol] + H2O [cytosol] + 1,2-dihexadecanoyl-sn-glycerol 3-phosphate [cytosol] => ADP [cytosol] + H+ [cytosol] + 1,2-dihexadecanoyl-sn-glycerol 3-phosphate [periplasm] + Phosphate [cytosol]. Phosphatidate transport via ABC system (n-C16:0, periplasm), encoded by MsbA. MetaNetX MNXR102307.
- ATP [cytosol] + H2O [cytosol] + 1,2-dihexadec-9-enoyl-sn-glycerol 3-phosphate [cytosol] => ADP [cytosol] + H+ [cytosol] + 1,2-dihexadec-9-enoyl-sn-glycerol 3-phosphate [periplasm] + Phosphate [cytosol]. Phosphatidate transport via ABC system (n-C16:1, periplasm), encoded by MsbA. MetaNetX MNXR102308.
- ATP [cytosol] + H2O [cytosol] + 1,2-dioctadecanoyl-sn-glycerol 3-phosphate [cytosol] => ADP [cytosol] + H+ [cytosol] + 1,2-dioctadecanoyl-sn-glycerol 3-phosphate [periplasm] + Phosphate [cytosol]. Phosphatidate transport via ABC system (n-C18:0, periplasm), encoded by MsbA. MetaNetX MNXR102309.
- ATP [cytosol] + H2O [cytosol] + 1,2-dioctadec-11-enoyl-sn-glycerol 3-phosphate [cytosol] => ADP [cytosol] + H+ [cytosol] + 1,2-dioctadec-11-enoyl-sn-glycerol 3-phosphate [periplasm] + Phosphate [cytosol]. Phosphatidate transport via ABC system (n-C18:1, periplasm), encoded by MsbA. MetaNetX MNXR102310.
- H+ [periplasm] + Phenylacetaldehyde [periplasm] <=> H+ [cytosol] + Phenylacetaldehyde [cytosol]. Phenylacetaldehyde reversible transport via proton symport (periplasm), no gene assigned. MetaNetX MNXR102313.
- ATP [cytosol] + H2O [cytosol] + Phosphatidylglycerol (didodecanoyl, n-C12:0) [cytosol] => ADP [cytosol] + H+ [cytosol] + Phosphatidylglycerol (didodecanoyl, n-C12:0) [periplasm] + Phosphate [cytosol]. Phosphatidylglycerol transport via ABC system (n-C12:0, periplasm), encoded by MsbA. MetaNetX MNXR102516.
- ATP [cytosol] + H2O [cytosol] + Phosphatidylglycerol (ditetradecanoyl, n-C14:0) [cytosol] => ADP [cytosol] + H+ [cytosol] + Phosphatidylglycerol (ditetradecanoyl, n-C14:0) [periplasm] + Phosphate [cytosol]. Phosphatidylglycerol transport via ABC system (n-C14:0, periplasm), encoded by MsbA. MetaNetX MNXR102517.
- ATP [cytosol] + H2O [cytosol] + Phosphatidylglycerol (ditetradec-7-enoyl, n-C14:1) [cytosol] => ADP [cytosol] + H+ [cytosol] + Phosphatidylglycerol (ditetradec-7-enoyl, n-C14:1) [periplasm] + Phosphate [cytosol]. Phosphatidylglycerol transport via ABC system (n-C14:1, periplasm), encoded by MsbA. MetaNetX MNXR102518.
- ATP [cytosol] + H2O [cytosol] + Phosphatidylglycerol (dihexadecanoyl, n-C16:0) [cytosol] => ADP [cytosol] + H+ [cytosol] + Phosphatidylglycerol (dihexadecanoyl, n-C16:0) [periplasm] + Phosphate [cytosol]. Phosphatidylglycerol transport via ABC system (n-C16:0, periplasm), encoded by MsbA. MetaNetX MNXR102519.
- ATP [cytosol] + H2O [cytosol] + Phosphatidylglycerol (dihexadec-9-enoyl, n-C16:1) [cytosol] => ADP [cytosol] + H+ [cytosol] + Phosphatidylglycerol (dihexadec-9-enoyl, n-C16:1) [periplasm] + Phosphate [cytosol]. Phosphatidylglycerol transport via ABC system (n-C16:1, periplasm), encoded by MsbA. MetaNetX MNXR102520.
- ATP [cytosol] + H2O [cytosol] + Phosphatidylglycerol (dioctadecanoyl, n-C18:0) [cytosol] => ADP [cytosol] + H+ [cytosol] + Phosphatidylglycerol (dioctadecanoyl, n-C18:0) [periplasm] + Phosphate [cytosol]. Phosphatidylglycerol transport via ABC system (n-C18:0, periplasm), encoded by MsbA. MetaNetX MNXR102521.
- ATP [cytosol] + H2O [cytosol] + Phosphatidylglycerol (dioctadec-11-enoyl, n-C18:1) [cytosol] => ADP [cytosol] + H+ [cytosol] + Phosphatidylglycerol (dioctadec-11-enoyl, n-C18:1) [periplasm] + Phosphate [cytosol]. Phosphatidylglycerol transport via ABC system (n-C18:1, periplasm), encoded by MsbA. MetaNetX MNXR102524.
- ATP [cytosol] + H2O [cytosol] + Phosphatidylglycerophosphate (didodecanoyl, n-C12:0) [cytosol] => ADP [cytosol] + H+ [cytosol] + Phosphatidylglycerophosphate (didodecanoyl, n-C12:0) [periplasm] + Phosphate [cytosol]. Phosphatidylglycerophosphate transport via ABC system (n-C12:0, periplasm), encoded by MsbA. MetaNetX MNXR102550.
- ATP [cytosol] + H2O [cytosol] + Phosphatidylglycerophosphate (ditetradecanoyl, n-C14:0) [cytosol] => ADP [cytosol] + H+ [cytosol] + Phosphatidylglycerophosphate (ditetradecanoyl, n-C14:0) [periplasm] + Phosphate [cytosol]. Phosphatidylglycerophosphate transport via ABC system (n-C14:0, periplasm), encoded by MsbA. MetaNetX MNXR102551.
- ATP [cytosol] + H2O [cytosol] + Phosphatidylglycerophosphate (ditetradec-7-enoyl, n-C14:1) [cytosol] => ADP [cytosol] + H+ [cytosol] + Phosphatidylglycerophosphate (ditetradec-7-enoyl, n-C14:1) [periplasm] + Phosphate [cytosol]. Phosphatidylglycerophosphate transport via ABC system (n-C14:1, periplasm), encoded by MsbA. MetaNetX MNXR102552.
- ATP [cytosol] + H2O [cytosol] + Phosphatidylglycerophosphate (dihexadecanoyl, n-C16:0) [cytosol] => ADP [cytosol] + H+ [cytosol] + Phosphatidylglycerophosphate (dihexadecanoyl, n-C16:0) [periplasm] + Phosphate [cytosol]. Phosphatidylglycerophosphate transport via ABC system (n-C16:0, periplasm), encoded by MsbA. MetaNetX MNXR102553.
- ATP [cytosol] + H2O [cytosol] + Phosphatidylglycerophosphate (dihexadec-9-enoyl, n-C16:1) [cytosol] => ADP [cytosol] + H+ [cytosol] + Phosphatidylglycerophosphate (dihexadec-9-enoyl, n-C16:1) [periplasm] + Phosphate [cytosol]. Phosphatidylglycerophosphate transport via ABC system (n-C16:1, periplasm), encoded by MsbA. MetaNetX MNXR102554.
- ATP [cytosol] + H2O [cytosol] + Phosphatidylglycerophosphate (dioctadecanoyl, n-C18:0) [cytosol] => ADP [cytosol] + H+ [cytosol] + Phosphatidylglycerophosphate (dioctadecanoyl, n-C18:0) [periplasm] + Phosphate [cytosol]. Phosphatidylglycerophosphate transport via ABC system (n-C18:0, periplasm), encoded by MsbA. MetaNetX MNXR102555.
- ATP [cytosol] + H2O [cytosol] + Phosphatidylglycerophosphate (dioctadec-11-enoyl, n-C18:1) [cytosol] => ADP [cytosol] + H+ [cytosol] + Phosphatidylglycerophosphate (dioctadec-11-enoyl, n-C18:1) [periplasm] + Phosphate [cytosol]. Phosphatidylglycerophosphate transport via ABC system (n-C18:1, periplasm), encoded by MsbA. MetaNetX MNXR102558.
- ATP [cytosol] + H2O [cytosol] + Phosphatidylethanolamine (didodecanoyl, n-C12:0) [cytosol] => ADP [cytosol] + H+ [cytosol] + Phosphatidylethanolamine (didodecanoyl, n-C12:0) [periplasm] + Phosphate [cytosol]. Phosphatidylethanolamine transport via ABC system (n-C12:0, periplasm), encoded by MsbA. MetaNetX MNXR102441.
- ATP [cytosol] + H2O [cytosol] + Phosphatidylethanolamine (ditetradecanoyl, n-C14:0) [cytosol] => ADP [cytosol] + H+ [cytosol] + Phosphatidylethanolamine (ditetradecanoyl, n-C14:0) [periplasm] + Phosphate [cytosol]. Phosphatidylethanolamine transport via ABC system (n-C14:0, periplasm), encoded by MsbA. MetaNetX MNXR102442.
- ATP [cytosol] + H2O [cytosol] + Phosphatidylethanolamine (ditetradec-7-enoyl, n-C14:1) [cytosol] => ADP [cytosol] + H+ [cytosol] + Phosphatidylethanolamine (ditetradec-7-enoyl, n-C14:1) [periplasm] + Phosphate [cytosol]. Phosphatidylethanolamine transport via ABC system (n-C14:1, periplasm), encoded by MsbA. MetaNetX MNXR102443.
- ATP [cytosol] + H2O [cytosol] + Phosphatidylethanolamine (dihexadecanoyl, n-C16:0) [cytosol] => ADP [cytosol] + H+ [cytosol] + Phosphatidylethanolamine (dihexadecanoyl, n-C16:0) [periplasm] + Phosphate [cytosol]. Phosphatidylethanolamine transport via ABC system (n-C16:0, periplasm), encoded by MsbA. MetaNetX MNXR102444.
- ATP [cytosol] + H2O [cytosol] + Phosphatidylethanolamine (dihexadec-9enoyl, n-C16:1) [cytosol] => ADP [cytosol] + H+ [cytosol] + Phosphatidylethanolamine (dihexadec-9enoyl, n-C16:1) [periplasm] + Phosphate [cytosol]. Phosphatidylethanolamine transport via ABC system (n-C16:1, periplasm), encoded by MsbA. MetaNetX MNXR102445.
- ATP [cytosol] + H2O [cytosol] + Phosphatidylethanolamine (dioctadecanoyl, n-C18:0) [cytosol] => ADP [cytosol] + H+ [cytosol] + Phosphatidylethanolamine (dioctadecanoyl, n-C18:0) [periplasm] + Phosphate [cytosol]. Phosphatidylethanolamine transport via ABC system (n-C18:0, periplasm), encoded by MsbA. MetaNetX MNXR102450.
- ATP [cytosol] + H2O [cytosol] + Phosphatidylethanolamine (dioctadec-11-enoyl, n-C18:1) [cytosol] => ADP [cytosol] + H+ [cytosol] + Phosphatidylethanolamine (dioctadec-11-enoyl, n-C18:1) [periplasm] + Phosphate [cytosol]. Phosphatidylethanolamine transport via ABC system (n-C18:1, periplasm), encoded by MsbA. MetaNetX MNXR102459.
- ATP [cytosol] + H2O [cytosol] + L-Prolinylglycine [periplasm] => ADP [cytosol] + H+ [cytosol] + Phosphate [cytosol] + L-Prolinylglycine [cytosol]. L-Prolinylglycine (Pro-Gly) transport via ABC system (periplasm), encoded by DppA and DppB and DppC and DppD and DppF. MetaNetX MNXR103190.
- ATP [cytosol] + H2O [cytosol] + Protoheme [cytosol] => ADP [cytosol] + H+ [cytosol] + Protoheme [periplasm] + Phosphate [cytosol]. Protoheme transport via ABC system (periplasm) (EC 3.6.3.41), encoded by CcmA and CcmB and CcmC and CcmD and CcmE. Rhea 19261, 19262; MetaNetX MNXR102624.
- H+ [periplasm] + L-Phenylalanine [periplasm] <=> H+ [cytosol] + L-Phenylalanine [cytosol]. L-phenylalanine reversible transport via proton symport (periplasm), encoded by YddG or AroP or PheP. Rhea 28926, 28923; MetaNetX MNXR102635.
- ATP [cytosol] + H2O [cytosol] + L-Proline [periplasm] => ADP [cytosol] + H+ [cytosol] + Phosphate [cytosol] + L-Proline [cytosol]. L-proline transport via ABC system (periplasm), encoded by ProV and ProW and ProX. Rhea 29816, 29817; MetaNetX MNXR103210.
- H+ [periplasm] + L-Proline [periplasm] <=> H+ [cytosol] + L-Proline [cytosol]. L-proline reversible transport via proton symport (periplasm), encoded by ProP. Rhea 28963, 28964; MetaNetX MNXR103211.
- Sodium [periplasm] + L-Proline [periplasm] => Sodium [cytosol] + L-Proline [cytosol]. Na+/Proline-L symporter (periplasm), encoded by PutP. Rhea 28968, 28969; MetaNetX MNXR103197.
- H+ [periplasm] + Psicoselysine [periplasm] => H+ [cytosol] + Psicoselysine [cytosol]. Psicoselysine transport via proton symport (periplasm), encoded by FrlA. MetaNetX MNXR103227.
- Quinate [periplasm] <=> Quinate [cytosol]. Quinate transport (periplasm), no gene assigned. Rhea 35197, 35195; MetaNetX MNXR103397.
- ATP [cytosol] + H2O [cytosol] + Putrescine [periplasm] => ADP [cytosol] + H+ [cytosol] + Phosphate [cytosol] + Putrescine [cytosol]. Putrescine transport via ABC system (periplasm) (EC 3.6.3.31), encoded by (PotF and PotG and PotH and PotI) or (PotA and PotB and PotC and PotD) or (YdcS and YdcT and YdcU and YdcV). Rhea 29998, 29996; MetaNetX MNXR103338.
- Ornithine [cytosol] + Putrescine [periplasm] <=> Ornithine [periplasm] + Putrescine [cytosol]. Putrescine/ornithine antiporter (periplasm), encoded by PotE. Rhea 28828, 28830; MetaNetX MNXR103336.
- L-Arginine [periplasm] + Ornithine [cytosol] <=> L-Arginine [cytosol] + Ornithine [periplasm]. Arginine/ornithine antiporter (periplasm), encoded by YdgI. Rhea 34994, 34993; MetaNetX MNXR95946.
- Agmatine [cytosol] + L-Arginine [periplasm] <=> Agmatine [periplasm] + L-Arginine [cytosol]. Arginine/agmatine antiport (periplasm), encoded by AdiC. Rhea 29654, 29653; MetaNetX MNXR95938.
- L-Arginine [cytosol] + H+ [periplasm] => L-Arginine [periplasm] + H+ [cytosol]. L-arginine transport out via proton antiport (cytoplasm to periplasm), encoded by ArgO. MetaNetX MNXR95954.
- L-Arginine [periplasm] + ATP [cytosol] + H2O [cytosol] => ADP [cytosol] + L-Arginine [cytosol] + H+ [cytosol] + Phosphate [cytosol]. L-arginine transport via ABC system (periplasm) (EC 3.6.3.21), encoded by (ArgT and HisM and HisP and HisQ) or (ArtI and ArtJ and ArtM and ArtP and ArtQ). Rhea 29880, 29882; MetaNetX MNXR95952.
- ATP [cytosol] + H2O [cytosol] + Ornithine [periplasm] => ADP [cytosol] + H+ [cytosol] + Ornithine [cytosol] + Phosphate [cytosol]. Ornithine transport via ABC system (periplasm) (EC 3.6.3.21), encoded by ArgT and HisM and HisP and HisQ. Rhea 29883, 29885; MetaNetX MNXR102222.
- H+ [periplasm] + Putrescine [periplasm] => H+ [cytosol] + Putrescine [cytosol]. Putrescine transport in via proton symport, encoded by PuuP or PotE. Rhea 28891, 28892; MetaNetX MNXR103340.
- ATP [cytosol] + H2O [cytosol] + D-Ribose [periplasm] => ADP [cytosol] + H+ [cytosol] + Phosphate [cytosol] + D-Ribose [cytosol]. D-ribose transport via ABC system (periplasm) (EC 3.6.3.17), encoded by (YjfF and YtfQ and YtfR and YtfT) or (RbsA and RbsB and RbsC and RbsD) or (AlsA and AlsB and AlsC). Rhea 29904, 29905; MetaNetX MNXR104034.
- H+ [periplasm] + L-Rhamnose [periplasm] => H+ [cytosol] + L-Rhamnose [cytosol]. L-rhamnose transport via proton symport (periplasm), encoded by RhaT. Rhea 29949, 29950; MetaNetX MNXR104041.
- Pyridoxamine [periplasm] => Pyridoxamine [cytosol]. Pyridoxamine import, no gene assigned. Rhea 28468, 28467; MetaNetX MNXR103358.
- Pyridoxine [periplasm] => Pyridoxine [cytosol]. Pyridoxine import, no gene assigned. Rhea 28472, 28470; MetaNetX MNXR103364.
- Pyridoxal [periplasm] => Pyridoxal [cytosol]. Pyridoxal import, no gene assigned. Rhea 28462, 28465; MetaNetX MNXR103370.
- Phosphoenolpyruvate [cytosol] + D-Sorbitol [periplasm] => Pyruvate [cytosol] + D-Sorbitol 6-phosphate [cytosol]. D-sorbitol transport via PEP:Pyr PTS (periplasm), encoded by PtsH and PtsI and SrlA and SrlB and SrlE. MetaNetX MNXR104290.
- Phosphoenolpyruvate [cytosol] + Sucrose [periplasm] => Pyruvate [cytosol] + Sucrose 6-phosphate [cytosol]. Sucrose transport via PEP:Pyr  (periplasm), encoded by Crr and MurP and PtsH and PtsI. MetaNetX MNXR104643.
- ATP [cytosol] + H2O [cytosol] + Sulfoacetate [periplasm] => ADP [cytosol] + H+ [cytosol] + Phosphate [cytosol] + Sulfoacetate [cytosol]. Sulfoacetate transport via ABC system (periplasm), encoded by SsuA and SsuB and SsuC. MetaNetX MNXR104645.
- H+ [periplasm] + L-Serine [periplasm] <=> H+ [cytosol] + L-Serine [cytosol]. L-serine reversible transport via proton symport (periplasm), encoded by SdaC or Deleted. Rhea 28888, 28887; MetaNetX MNXR104352.
- Sodium [periplasm] + L-Serine [periplasm] => Sodium [cytosol] + L-Serine [cytosol]. L-serine via sodium symport (periplasm), encoded by SstT. Rhea 29576, 29577; MetaNetX MNXR104346.
- 3 H+ [periplasm] + D-tartrate [periplasm] => 3 H+ [cytosol] + D-tartrate [cytosol]. D-tartrate transport via proton symport (3 H) (periplasm), encoded by DcuB. MetaNetX MNXR104725.
- ATP [cytosol] + H2O [cytosol] + Taurine [periplasm] => ADP [cytosol] + H+ [cytosol] + Phosphate [cytosol] + Taurine [cytosol]. Taurine transport via ABC system (periplasm) (EC 3.6.3.36), encoded by TauA and TauB and TauC. Rhea 14614, 14615; MetaNetX MNXR104732.
- H+ [periplasm] + Shikimate [periplasm] => H+ [cytosol] + Shikimate [cytosol]. Shikimate transport in via proton symport (periplasm), encoded by ShiA. Rhea 28973, 28972; MetaNetX MNXR104393.
- Protein disulfide isomerase II (oxidized) [periplasm] + Fused thiol:disulfide interchange protein (reduced) [cytosol] => Protein disulfide isomerase II (reduced) [periplasm] + Fused thiol:disulfide interchange protein (oxidized) [cytosol]. Thiol:disulfide reductase (DsbC), encoded by DsbC and DsbD. MetaNetX MNXR104764.
- H+ [periplasm] + Thymidine [periplasm] => H+ [cytosol] + Thymidine [cytosol]. Thymidine transport in via proton symport (periplasm), encoded by NupC or NupG. Rhea 29957, 29958; MetaNetX MNXR104818.
- ATP [cytosol] + H2O [cytosol] + Thiamin [periplasm] => ADP [cytosol] + H+ [cytosol] + Phosphate [cytosol] + Thiamin [cytosol]. Thiamine transport via ABC system (periplasm), encoded by ThiB and ThiP and ThiQ. MetaNetX MNXR138862.
- H+ [periplasm] + L-Tyrosine [periplasm] <=> H+ [cytosol] + L-Tyrosine [cytosol]. L-tyrosine reversible transport via proton symport (periplasm), encoded by YddG or TyrP or AroP or PheP. Rhea 28876, 28875; MetaNetX MNXR105003.
- H+ [periplasm] + Thymine [cytosol] => H+ [cytosol] + Thymine [periplasm]. Thymine transport out via proton antiport (periplasm), no gene assigned. MetaNetX MNXR104854.
- Phosphoenolpyruvate [cytosol] + Trehalose [periplasm] => Pyruvate [cytosol] + Alpha,alpha'-Trehalose 6-phosphate [cytosol]. Trehalose transport via PEP:Pyr PTS (periplasm) (EC 2.7.1.69), encoded by Crr and PtsH and PtsI and TreB. MetaNetX MNXR104931.
- H+ [periplasm] + L-Tryptophan [periplasm] <=> H+ [cytosol] + L-Tryptophan [cytosol]. L-tryptophan reversible transport via proton symport (periplasm), encoded by Mtr or TnaB or YddG or AroP. Rhea 28882, 28881; MetaNetX MNXR104950.
- H+ [periplasm] + Uracil [periplasm] => H+ [cytosol] + Uracil [cytosol]. Uracil transport in via proton symport (periplasm), encoded by UraA. Rhea 29242, 29239; MetaNetX MNXR105148.
- H+ [periplasm] + Uracil [periplasm] <=> H+ [cytosol] + Uracil [cytosol]. Uracil transport in via proton symport (periplasm), encoded by RutG. Rhea 29242, 29239; MetaNetX MNXR105148.
- Urea [periplasm] <=> Urea [cytosol]. Urea transport via facilitate diffusion (periplasm), encoded by GlpF. Rhea 32802, 32799; MetaNetX MNXR105156.
- H+ [periplasm] + Xanthine [periplasm] => H+ [cytosol] + Xanthine [cytosol]. Xanthine transport in via proton symport (periplasm), encoded by XanP or XanQ. Rhea 29663, 29665; MetaNetX MNXR105227.
- Xanthine [periplasm] <=> Xanthine [cytosol]. Xanthine reversible transport (periplasm), no gene assigned. MetaNetX MNXR105226.
- H+ [periplasm] + Uridine [periplasm] => H+ [cytosol] + Uridine [cytosol]. Uridine transport in via proton symport (periplasm), encoded by NupC or NupG. Rhea 29953, 29954; MetaNetX MNXR105166.
- ATP [cytosol] + H2O [cytosol] + L-Valine [periplasm] => ADP [cytosol] + H+ [cytosol] + Phosphate [cytosol] + L-Valine [cytosol]. L-valine transport via ABC system (periplasm), encoded by LivF and LivG and LivH and LivJ and LivM. Rhea 29805, 29803; MetaNetX MNXR105187.
- H+ [periplasm] + L-Valine [periplasm] <=> H+ [cytosol] + L-Valine [cytosol]. L-valine reversible transport via proton symport (periplasm), encoded by BrnQ or (YgaH and YgaZ). MetaNetX MNXR105188.
- H+ [periplasm] + L-Xylulose [periplasm] => H+ [cytosol] + L-Xylulose [cytosol]. L-xylulose transport in via proton symport (periplasm), encoded by YiaM and YiaN and YiaO. MetaNetX MNXR138930.
- Sodium [periplasm] + (R)-Pantothenate [periplasm] => Sodium [cytosol] + (R)-Pantothenate [cytosol]. Pantothenate sodium symporter (periplasm), encoded by PanF. Rhea 29927, 29930; MetaNetX MNXR103054.
- ATP [cytosol] + H2O [cytosol] + D-Xylose [periplasm] => ADP [cytosol] + H+ [cytosol] + Phosphate [cytosol] + D-Xylose [cytosol]. D-xylose transport via ABC system (periplasm), encoded by XylF and XylG and XylH. Rhea 29902, 29900; MetaNetX MNXR105268.
- H+ [periplasm] + D-Xylose [periplasm] => H+ [cytosol] + D-Xylose [cytosol]. D-xylose transport in via proton symport (periplasm), encoded by XylE. Rhea 28959, 28960; MetaNetX MNXR105271.
- Propanal [cytosol] <=> Propanal [periplasm]. Propanal transport via channel (periplasm), no gene assigned. MetaNetX MNXR103071.
- Sodium [periplasm] + Propionate (n-C3:0) [periplasm] => Sodium [cytosol] + Propionate (n-C3:0) [cytosol]. Na+/Propionate symporter (periplasm), encoded by PutP. MetaNetX MNXR103093.
- H+ [periplasm] + Phenylpropanoate [periplasm] <=> H+ [cytosol] + Phenylpropanoate [cytosol]. 3-phenylpropionate transport via proton symport, reversible (periplasm), encoded by HcaT. MetaNetX MNXR103135.
- D Arabinose [periplasm] + ATP [cytosol] + H2O [cytosol] => ADP [cytosol] + D Arabinose [cytosol] + H+ [cytosol] + Phosphate [cytosol]. D-arabinose transport via ABC system (periplasm), encoded by AraF and AraG and AraH. MetaNetX MNXR95934.
- D Arabinose [periplasm] + H+ [periplasm] <=> D Arabinose [cytosol] + H+ [cytosol]. D-arabinose transport via proton symport (periplasm), encoded by AraE. MetaNetX MNXR97148.
- D Arabinose [periplasm] + H+ [periplasm] => D Arabinose [cytosol] + H+ [cytosol]. D-arabinose transport via proton symport (periplasm), encoded by YdeA. MetaNetX MNXR97148.
- 1,5-Diaminopentane [cytosol] + H+ [periplasm] + L-Lysine [periplasm] => 1,5-Diaminopentane [periplasm] + H+ [cytosol] + L-Lysine [cytosol]. Lysine/Cadaverine antiporter (periplasm), encoded by CadB. MetaNetX MNXR96445.
- H+ [periplasm] + L-Lysine [cytosol] => H+ [cytosol] + L-Lysine [periplasm]. L-lysine transport out via proton antiport (cytoplasm to periplasm), encoded by ArgO. MetaNetX MNXR101267.
- ATP [cytosol] + H2O [cytosol] + L-Lysine [periplasm] => ADP [cytosol] + H+ [cytosol] + L-Lysine [cytosol] + Phosphate [cytosol]. L-lysine transport via ABC system (periplasm) (EC 3.6.3.21), encoded by ArgT and HisM and HisP and HisQ. Rhea 29887, 29888; MetaNetX MNXR101265.
- H+ [periplasm] + L-Lysine [periplasm] => H+ [cytosol] + L-Lysine [cytosol]. L-lysine transport in via proton symport (periplasm), encoded by LysP. Rhea 28913, 28914; MetaNetX MNXR101266.
- ATP [cytosol] + D-Carnitine [periplasm] + H2O [cytosol] => ADP [cytosol] + D-Carnitine [cytosol] + H+ [cytosol] + Phosphate [cytosol]. D-carnitine transport via ABC system (periplasm), encoded by ProV and ProW and ProX. MetaNetX MNXR96902.
- D-Carnitine [periplasm] + H+ [periplasm] <=> D-Carnitine [cytosol] + H+ [cytosol]. D-carnitine outward transport (H+ antiport), encoded by ProP. MetaNetX MNXR96903.
- D-Carnitine [cytosol] + L-Carnitine [periplasm] => D-Carnitine [periplasm] + L-Carnitine [cytosol]. L-carnitine/D-carnitine antiporter (periplasm), encoded by CaiT. MetaNetX MNXR96909.
- ATP [cytosol] + L-Cysteine [cytosol] + H2O [cytosol] => ADP [cytosol] + L-Cysteine [periplasm] + H+ [cytosol] + Phosphate [cytosol]. L-cysteine export via ABC system (cytoplasm to periplasm) (EC 3.6.3.21), encoded by CydC and CydD. Rhea 32796, 32797; MetaNetX MNXR97026.
- ATP [cytosol] + L-Cysteine [periplasm] + H2O [cytosol] => ADP [cytosol] + L-Cysteine [cytosol] + H+ [cytosol] + Phosphate [cytosol]. L-cysteine uptake via ABC system (periplasm) (EC 3.6.3.21), no gene assigned. Rhea 32798, 32796; MetaNetX MNXR97025.
- L-Cysteine [cytosol] => L-Cysteine [periplasm]. L-cysteine export via facilitated transport, encoded by EamB or EamA. Rhea 29655, 29656; MetaNetX MNXR97029.
- L-Arabinose [periplasm] + ATP [cytosol] + H2O [cytosol] => ADP [cytosol] + L-Arabinose [cytosol] + H+ [cytosol] + Phosphate [cytosol]. L-arabinose transport via ABC system (periplasm) (EC 3.6.3.17), encoded by AraF and AraG and AraH. MetaNetX MNXR95935.
- L-Arabinose [periplasm] + H+ [periplasm] <=> L-Arabinose [cytosol] + H+ [cytosol]. L-arabinose transport via proton symport (periplasm), encoded by AraE. MetaNetX MNXR95936.
- L-Arabinose [cytosol] + H+ [periplasm] => L-Arabinose [periplasm] + H+ [cytosol]. L-arabinose transport via proton antiport (periplasm), encoded by YdeA. MetaNetX MNXR95937.
- Formate [periplasm] + H+ [periplasm] => Formate [cytosol] + H+ [cytosol]. Formate transport via proton symport (uptake only, periplasm), encoded by FocA or FocB. MetaNetX MNXR99621.
- Formate [cytosol] => Formate [periplasm]. Formate transport via diffusion (cytoplasm to periplasm), encoded by FocA or FocB. Rhea 29681, 29680; MetaNetX MNXR99620.
- H+ [cytosol] + Indole [cytosol] => H+ [periplasm] + Indole [periplasm]. Indole transport via proton symport, irreversible (periplasm), encoded by (AcrE and AcrF) and TolC. Rhea 29228, 29227; MetaNetX MNXR100835.
- H+ [periplasm] + Indole [periplasm] <=> H+ [cytosol] + Indole [cytosol]. Indole transport via proton symport, reversible (periplasm), encoded by Mtr. Rhea 29228, 29227; MetaNetX MNXR100835.
- H+ [periplasm] + Lactose [cytosol] => H+ [cytosol] + Lactose [periplasm]. Lactose transport via proton aniport (periplasm), encoded by SetB or SetA or YdeA. Rhea 28864, 28866; MetaNetX MNXR101026.
- H+ [periplasm] + Lactose [periplasm] <=> H+ [cytosol] + Lactose [cytosol]. Lactose transport via proton symport (periplasm), encoded by LacY. Rhea 28869, 28868; MetaNetX MNXR101025.
- 2 H+ [periplasm] + L-Malate [periplasm] => 2 H+ [cytosol] + L-Malate [cytosol]. Malate transport via proton symport (2 H) (periplasm), encoded by DctA. Rhea 29341, 29340; MetaNetX MNXR101370.
- H+ [periplasm] + L-Malate [cytosol] => H+ [cytosol] + L-Malate [periplasm]. L-malate transport out via proton antiport (periplasm), no gene assigned. MetaNetX MNXR101373.
- 3 H+ [periplasm] + L-Malate [periplasm] => 3 H+ [cytosol] + L-Malate [cytosol]. Malate transport via proton symport (3 H) (periplasm), encoded by DcuB or DcuA. MetaNetX MNXR101371.
- L-Malate [periplasm] + Succinate [cytosol] => L-Malate [cytosol] + Succinate [periplasm]. Succinate:malate antiporter (periplasm), encoded by DcuA or DcuB or DcuC. Rhea 29329, 29327; MetaNetX MNXR97456. Closed in the default model.
- 2 H+ [periplasm] + Succinate [periplasm] => 2 H+ [cytosol] + Succinate [cytosol]. Succinate transport via proton symport (2 H) (periplasm), encoded by DctA. Rhea 29305, 29306; MetaNetX MNXR104620.
- L-Aspartate [periplasm] + Succinate [cytosol] => L-Aspartate [cytosol] + Succinate [periplasm]. Succinate:aspartate antiporter (periplasm), encoded by DcuA or DcuB or DcuC. Rhea 29343, 29345; MetaNetX MNXR104611. Closed in the default model.
- 3 H+ [periplasm] + Succinate [periplasm] => 3 H+ [cytosol] + Succinate [cytosol]. Succintate transport via proton symport (3 H) (periplasm), encoded by DcuB or DcuA. MetaNetX MNXR104621.
- H+ [periplasm] + Succinate [cytosol] => H+ [cytosol] + Succinate [periplasm]. Succinate transport out via proton antiport (periplasm), no gene assigned. MetaNetX MNXR104623.
- Succinate [cytosol] + L-tartrate [periplasm] <=> Succinate [periplasm] + L-tartrate [cytosol]. Tartrate/succinate antiporter (periplasm), encoded by TtdT. Rhea 29259, 29260; MetaNetX MNXR104723.
- Fumarate [periplasm] + Succinate [cytosol] => Fumarate [cytosol] + Succinate [periplasm]. Succinate:fumarate antiporter (periplasm), encoded by DcuB or DcuC or DcuA. Rhea 29326, 29324; MetaNetX MNXR104633. Closed in the default model.
- Succinate [cytosol] + D-tartrate [periplasm] => Succinate [periplasm] + D-tartrate [cytosol]. Succinate:D-tartrate antiporter (periplasm), encoded by DcuB. Rhea 34763, 34764; MetaNetX MNXR104642. Closed in the default model.
- H+ [periplasm] + Melibiose [periplasm] => H+ [cytosol] + Melibiose [cytosol]. Melibiose transport in via symport (periplasm), encoded by MelB. MetaNetX MNXR138587.
- H+ [periplasm] + Melibiose [cytosol] => H+ [cytosol] + Melibiose [periplasm]. Melibiose transport in via antiport (periplasm), encoded by YdeA. MetaNetX MNXR138588.
- ATP [cytosol] + Reduced glutathione [cytosol] + H2O [cytosol] => ADP [cytosol] + Reduced glutathione [periplasm] + H+ [cytosol] + Phosphate [cytosol]. Glutathione export via ABC system (cytoplasm to periplasm), encoded by CydC and CydD. Rhea 29788, 29791; MetaNetX MNXR100447.
- ATP [cytosol] + Reduced glutathione [periplasm] + H2O [cytosol] => ADP [cytosol] + Reduced glutathione [cytosol] + H+ [cytosol] + Phosphate [cytosol]. Reduced glutathione via ABC system (periplasm), encoded by GsiA and GsiB and GsiC and GsiD. Rhea 29788, 29787; MetaNetX MNXR100448.
- ATP [cytosol] + H2O [cytosol] + Spermidine [periplasm] => ADP [cytosol] + H+ [cytosol] + Phosphate [cytosol] + Spermidine [cytosol]. Spermidine transport via ABC system (periplasm) (EC 3.6.3.31), encoded by (PotA and PotB and PotC and PotD) or (YdcS and YdcT and YdcU and YdcV). Rhea 30000, 29999; MetaNetX MNXR104494.
- H+ [periplasm] + Spermidine [cytosol] => H+ [cytosol] + Spermidine [periplasm]. Spermidine transport out via proton antiport (periplasm), encoded by MdtI and MdtJ. Rhea 28737, 28738; MetaNetX MNXR104497.
- ATP [cytosol] + H2O [cytosol] + L-Threonine [periplasm] => ADP [cytosol] + H+ [cytosol] + Phosphate [cytosol] + L-Threonine [cytosol]. L-threonine transport via ABC system (periplasm), encoded by LivF and LivG and LivH and LivJ and LivM. MetaNetX MNXR104849.
- H+ [periplasm] + L-Threonine [cytosol] => H+ [cytosol] + L-Threonine [periplasm]. L-threonine efflux transport via proton antiport (periplasm), encoded by RhtA or RhtC. Rhea 28997, 28998; MetaNetX MNXR104851.
- Sodium [periplasm] + L-Threonine [periplasm] => Sodium [cytosol] + L-Threonine [cytosol]. L-threonine  via sodium symport (periplasm), encoded by SstT. MetaNetX MNXR104842.

Subsystem: Transport, Inner Membrane